Kinetic measurements of one enzymatic reaction
Bacillus thuringiensis: quorum-quenching N-acyl-homoserine lactonase (EC 3.1.1.81), aiiA (A3FJ64). Source: Mechanism of the quorum-quenching lactonase (AiiA) from Bacillus thuringiensis. 2. Substrate modeling and active site mutations (PMID 18627130).
  - forward direction; cofactor Co2+

Reaction: H2O + N-Benzyloxycarbonyl-L-homoserine lactone <-> N-Benzyloxycarbonyl-L-homoserine (SABIO-RK)